Category: Lymphoma
Organism: Homo sapiens
Source: UniProt tissue, tissue

Members (5):
EZH2, LETMD1, MAGEC2, NENF, PIBF1